EC 2.4.1.46: monogalactosyldiacylglycerol synthase (BRENDA) (part 2 of 2)
Reaction: UDP-alpha-D-galactose + a 1,2-diacyl-sn-glycerol = UDP + a 1,2-diacyl-3-O-(beta-D-galactosyl)-sn-glycerol

Expression:
- down-regulated (cytokinins strongly suppress MGD2 expression in the root, regulation, overview); Arabidopsis thaliana [Kobayashi 2009]
- down-regulated (cytokinins strongly suppress MGD3 expression in the root, regulation, overview); Arabidopsis thaliana [Kobayashi 2009]
- down-regulated (mgd1-1 knockdown does not affect targeting of chloroplast proteins, but increases the photoactive to photoinactive protochlorophyllide ratio, and photoprotective responses are induced. Mutant mgd1-1 cannot withstand high light intensities, apparently due to impairment of another photoprotective mechanism, the xanthophyll cycle, mediated by increased conductivity of the thylakoid membrane leading to a higher pH in the thylakoid interior, which impairs the pH-dependent activation of violaxanthin de-epoxidase and PsbS, phenotype, overview); Arabidopsis thaliana [Aronsson 2008]
- up-regulated (MGD1 expression is induced by light and cytokinin treatment); Arabidopsis thaliana [Kobayashi 2009]
- up-regulated (expression of MGD2 is induced by phosphate starvation and hydrogen peroxide treatment. Auxin is required for the Pi starvation-induced expression of MGD2, regulation, overview); Arabidopsis thaliana [Kobayashi 2009]
- up-regulated (expression of MGD3 is induced by phosphate starvation and hydrogen peroxide treatment. Auxin is required for the Pi starvation-induced expression of MGD3, regulation, overview); Arabidopsis thaliana [Kobayashi 2009]
- up-regulated (in cucumber seedlings, MGDG synthase activity is strongly increased by treatment with greening-promoting factors such as light and cytokinins); Cucumis sp. [Kobayashi 2009]
- up-regulated (the abundance of isoform MGD3 mRNA increases when 1% (w/v) sucrose is exogenously supplied to the growth medium); Arabidopsis thaliana [Murakawa 2014]

Localisation:
- import of pMGD1 is reduced by thermolysin pretreatment of chloroplasts; Arabidopsis thaliana [Vojta 2007]
- chloroplast; Arabidopsis thaliana, Oryza sativa Japonica Group [Kobayashi 2008, Murakawa 2014, Fujii 2014, Basnet 2019, Nitenberg 2020]
- chloroplast (MGD1 is located in the intermembrane space between the outer and the inner envelope and appears to at least partly cross the inner envelope); Arabidopsis thaliana [Vojta 2007]
- chloroplast (chloroplast envelope membrane); Cucumis sativus [Yamaryo 2006]
- chloroplast (inner envelope membrane of chloroplasts); Arabidopsis thaliana [Rocha 2016]
- chloroplast (outer envelope membrane of chloroplasts); Sesamum indicum, Oryza sativa [Shimojima 2013, Wang 2014]
- chloroplast envelope; Spinacia oleracea, Cucumis sativus, Pisum sativum, Arabidopsis thaliana, Cucumis sp. [Heemskerk 1987, Coves 1986, Coves 1988, Marechal 1994a, Marechal 1994b, Ohta 1995, Marechal 1995, Marechal 2000, Dubots 2010, Kobayashi 2009, Aronsson 2008]
- chloroplast envelope (inner and outer membrane); Pisum sativum [Tietje 1998]
- chloroplast envelope (inner membrane); Spinacia oleracea [Tietje 1998, Miege 1999]
- chloroplast envelope (integral membrane protein); Spinacia oleracea [Teucher 1991]
- chloroplast envelope (isozyme MGD1 in the inner envelope); Arabidopsis thaliana [Kobayashi 2009]
- chloroplast envelope (isozyme MGD2 in the outer envelope); Arabidopsis thaliana [Kobayashi 2009]
- chloroplast envelope (isozyme MGD3 in the outer envelope); Arabidopsis thaliana [Kobayashi 2009]
- chloroplast envelope (monotopic membrane enzyme imbedded within 1 of the 2 leaflets); Spinacia oleracea [Miege 1999]
- chloroplast envelope (mutant deficient of isoenzyme mgd1 shows abnormal chloroplast development and galactolipid deficiency); Arabidopsis thaliana [Jarvis 2000]
- chloroplast inner envelope; Arabidopsis thaliana [Kobayashi 2007]
- cytoplasmic membrane; Chlorobaculum tepidum [Masuda 2011]
- membrane (membrane-bound); Bifidobacterium bifidum [Veerkamp 1974]
- microsome; Rattus norvegicus, Cucumis sp. [Wenger 1968, Kobayashi 2009]
- plasma membrane; Synechocystis sp. [Selao 2014]
- thylakoid membrane; Arabidopsis thaliana, Synechocystis sp. [Kobayashi 2007, Selao 2014]

Source tissue:
- aerial tissue (high expression of atMGD1::GUS is detected in all green tissues); Arabidopsis thaliana [Kobayashi 2004]
- anther (and endosperm, main expression site); Oryza sativa Japonica Group [Basnet 2019]
- brain; Rattus norvegicus [Wenger 1968]
- cotyledon; Cucumis sativus, Cucumis sp., Arabidopsis thaliana [Ohta 1995, Kobayashi 2009, Fujii 2014]
- endosperm (and anther, main expression site); Oryza sativa Japonica Group [Basnet 2019]
- leaf; Spinacia oleracea, Pisum sativum, Arabidopsis thaliana, Oryza sativa Japonica Group [Teucher 1991, Marechal 1994a, Marechal 1994b, Marechal 1995, Tietje 1998, Miege 1999, Marechal 2000, Kobayashi 2008, Kobayashi 2007, Aronsson 2008, Basnet 2019]
- leaf (isoenzyme mgd1 is the most important MGDG synthase in green tissues); Arabidopsis thaliana [Jarvis 2000]
- leaf (isozyme MGD1); Arabidopsis thaliana [Kobayashi 2009]
- leaf (isozyme MGD2); Arabidopsis thaliana [Kobayashi 2009]
- leaf (isozyme MGD3); Arabidopsis thaliana [Kobayashi 2009]
- leaf tip; Arabidopsis sp., Arabidopsis thaliana [Kobayashi 2004]
- root; Arabidopsis thaliana [Murakawa 2014]
- root (isozyme MGD2); Arabidopsis thaliana [Kobayashi 2009]
- root (isozyme MGD3); Arabidopsis thaliana [Kobayashi 2009]
- rosette leaf; Arabidopsis thaliana [Dubots 2010]
- seedling; Arabidopsis thaliana, Cucumis sp. [Kobayashi 2008, Kobayashi 2009, Fujii 2017]
- seedling (in etiolated seedlings white light induces a transient increase in MGD mRNA, followed by a subsequent increase in enzyme activity. When cotyledons are detached from seedlings, these light-induced changes diminish); Cucumis sativus [Yamaryo 2003]
- shoot; Arabidopsis thaliana, Sesamum indicum [Kobayashi 2009, Shimojima 2013, Murakawa 2014]

Variants:
- construction of MGD2 and MGD3 mutants, the mgd3-1 mutant shows a drastic reduction in DGDG accumulation, particularly in the root, under Pi-starved conditions, phenotypes, overview; Arabidopsis thaliana [Kobayashi 2008]
- construction of a mgd1-1 knockdown mutant, targeting of chloroplast proteins is not affected in mgd1-1 mutants, but in dark-grown mgd1-1 plants the photoactive to photoinactive protochlorophyllide ratio is increased, and photoprotective responses are induced. Mutant mgd1-1 cannot withstand high light intensities, apparently due to impairment of another photoprotective mechanism, steady-state capacity of the xanthophyll cycle is reduced in mgd1-1 mutants mediated by increased conductivity of the thylakoid membrane leading to a higher pH in the thylakoid interior, which impairs the pH-dependent activation of violaxanthin de-epoxidase and PsbS, phenotype, overview. Knockdown mgd1-1 mutant accumulates about 40% less galactolipid monogalactosyldiacylglycerol than wild type; Arabidopsis thaliana [Aronsson 2008]
- identification of a naturally occuring Arabidopsis MGD1 mutant showing a complete defect in MGDG synthase 1, the mutant seedlings show a lack in galactolipids and disrupted photosynthetic membranes, leading to the complete impairment of photosynthetic ability and photoautotrophic growth, Dwarf and Albino phenotypes, overview; Arabidopsis thaliana [Kobayashi 2007]
- isolation of loss-of-function mutant atMGD3. During etiolated growth in darkness, mgd1-2 seedlings show hypocotyl elongation and root growth, although they are smaller than the wild-type; Arabidopsis thaliana [Kobayashi 2009]
- isolation of loss-of-function mutant of atMGD2. During etiolated growth in darkness, mgd1-2 seedlings show hypocotyl elongation and root growth, although they are smaller than the wild-type; Arabidopsis thaliana [Kobayashi 2009]
- D150N (the mutant shows enhanced activation by phosphatidylglycerol binding, but unaltered activation by phosphatidic acid compared to the wild-type enzyme); Arabidopsis thaliana [Dubots 2010]
- G430C (naturally occuring mutation, Gly is invariant in vascular plants); Zea mays [Myers 2011]
- G94D (naturally occuring mutation); Zea mays [Myers 2011]
- H115A (residue H115 is involved in phosphatidylglycerol binding. Mutant is totally inactive in the presence or absence of anionic lipids); Arabidopsis thaliana [Nitenberg 2020]
- M144V (naturally occuring mutation, invariant residue, essential for function); Zea mays [Myers 2011]
- P189A (residue P189 is involved in phosphatidylglycerol binding. Mutant is inactive in the presence of phosphatidylglycerol and retains significant activity in the presence of phosphatidic acid); Arabidopsis thaliana [Nitenberg 2020]
- P189A (the mutant shows wild-type catalytic capability, but modified phosphatidylglycerol binding capability compared to the wild-type enzyme); Arabidopsis thaliana [Dubots 2010]
- R260A (the mutant shows enhanced activation by phosphatidylglycerol binding, but unaltered activation by phosphatidic acid compared to the wild-type enzyme); Arabidopsis thaliana [Dubots 2010]
- W287A (the mutant shows wild-type catalytic capability, but modified phosphatidylglycerol binding capability compared to the wild-type enzyme); Arabidopsis thaliana [Dubots 2010]

Subunits:
- the structure model for an MGD monomer comprises 2 Rossman domains, C- and N-domains; Arabidopsis thaliana [Dubots 2010]
- x * 40000, SDS-PAGE; Oryza sativa [Wang 2014]
- x * 45000, most likely a dimer, processed mature enzyme, immunoblot; Spinacia oleracea [Miege 1999]
- x * 46870, mature isoenzyme mgd A, deduced from nucleotide sequence; Arabidopsis thaliana [Marechal 2000]
- x * 47000, SDS-PAGE; Arabidopsis thaliana, Cucumis sp. [Kobayashi 2009]
- x * 50000, green fluorescent protein-tagged enzyme, SDS-PAGE; Arabidopsis thaliana [Murakawa 2014]
- x * 52730, mature isoenzyme mgd B, deduced from nucleotide sequence; Arabidopsis thaliana [Marechal 2000]
- x * 52860, mature isoenzyme mgd C, deduced from nucleotide sequence; Arabidopsis thaliana [Marechal 2000]
- x * 58000, precursor, deduced from nucleotide sequence; Spinacia oleracea [Miege 1999]
- monomer (1 * 22000, SDS-PAGE); Spinacia oleracea [Teucher 1991]

Molecular weight:
- 22000 Da (gel filtration); Spinacia oleracea [Teucher 1991]
- 40000 Da (x * 40000, SDS-PAGE); Oryza sativa [Wang 2014]
- 45000 Da (x * 45000, most likely a dimer, processed mature enzyme, immunoblot); Spinacia oleracea [Miege 1999]
- 46870 Da (x * 46870, mature isoenzyme mgd A, deduced from nucleotide sequence); Arabidopsis thaliana [Marechal 2000]
- 47000 Da (x * 47000, SDS-PAGE); Arabidopsis thaliana, Cucumis sp. [Kobayashi 2009]
- 50000 Da (x * 50000, green fluorescent protein-tagged enzyme, SDS-PAGE); Arabidopsis thaliana [Murakawa 2014]
- 52730 Da (x * 52730, mature isoenzyme mgd B, deduced from nucleotide sequence); Arabidopsis thaliana [Marechal 2000]
- 52860 Da (x * 52860, mature isoenzyme mgd C, deduced from nucleotide sequence); Arabidopsis thaliana [Marechal 2000]
- 58000 Da (x * 58000, precursor, deduced from nucleotide sequence); Spinacia oleracea [Miege 1999]
- 97000 Da (inactivation after gamma-ray irradiation); Spinacia oleracea [Miege 1999]

pH optimum:
- 5-7; Bifidobacterium bifidum [Veerkamp 1974]
- 6.3 (isoenzyme mgd A); Arabidopsis thaliana [Marechal 2000]
- 7 (approx. value); Spinacia oleracea [Heemskerk 1987]
- 7.5 (isoenzyme mgd A); Arabidopsis thaliana [Marechal 2000]
- 7.5-8.5 (recombinant isoenzyme MGD A); Spinacia oleracea [Miege 1999]
- 7.8 (assay at); Arabidopsis thaliana [Dubots 2010]
- 8.5 (isoenzyme mgd C); Arabidopsis thaliana [Marechal 2000]

pH range:
- 5.5-9 (55% of maximal activity at pH 5.5, 85% of maximal activity at pH 9.0); Spinacia oleracea [Heemskerk 1987]

Temperature optimum:
- 30 °C (assay at, activity maximum in long-term incubation); Spinacia oleracea [Heemskerk 1987]
- 37 °C (assay at); Bifidobacterium bifidum [Veerkamp 1974]
- 50 °C (activity maximum in short-term incubation); Spinacia oleracea [Heemskerk 1987]

Stability:
- dithiothreitol is essential to prevent loss of activity during purification; Spinacia oleracea [Marechal 1995]

Oxidation stability:
- both isoform MGD1 and MGD2 are inactivated by oxidization; Sesamum indicum [Shimojima 2013]

Crystal structure:
- unliganded enzyme and enzyme complexed with UDP, hanging drop vapor diffusion method, using 200 mM MgCl2 and 22% (w/v) PEG 3350 as precipitant solution; Arabidopsis thaliana [Rocha 2016]

Cloning:
- expressed in Escherichia coli BL21; Arabidopsis thaliana [Botte 2011]
- expressed in Escherichia coli BL21(DE3) cells; Sesamum indicum [Shimojima 2013]
- expressed in Escherichia coli BL21-DE3 Rosetta cells; Synechocystis sp. [Selao 2014]
- expressed in Nicotiana tabacum; Oryza sativa [Wang 2014]
- expressed in Synechocystis sp. strain PCC 6803; Arabidopsis thaliana [Yuzawa 2014]
- expression in Escherichia coli; Arabidopsis thaliana [Marechal 2000]
- expression of isoenzyme MGD A in Escherichia coli; Spinacia oleracea [Miege 1999]
- expression of wild-type and mutant C-terminally His6-tagged MGD1 in Escherichia coli; Arabidopsis thaliana [Dubots 2010]
- His tagged protein expressed in Escherichia coli BL21(DE3), expressed in Arabidopsis thaliana; Chlorobaculum tepidum [Masuda 2011]
- overexpressed in Escherichia coli; Cucumis sativus [Yamaryo 2006]

Purification:
- cholate-solubilization, gel filtration, Zn2+-Sepharose affinity chromatography; Spinacia oleracea [Teucher 1991]
- hydroxyapatite, partial purification; Spinacia oleracea [Coves 1986, Marechal 1994b]
- immobilized metal ion affinity chromatography; Chlorobaculum tepidum [Masuda 2011]
- native isozyme from chloroplast envelope membranes from leaf samples; Arabidopsis thaliana [Kobayashi 2009]
- native isozymes from chloroplast envelope membranes from leaf samples; Cucumis sp. [Kobayashi 2009]
- Ni-NTA agarose column chromatography, and gel filtration; Sesamum indicum [Shimojima 2013]
- nickel affinity chromatography and gel filtration; Arabidopsis thaliana [Rocha 2016]
- recombinant wild-type and mutant C-terminally His6-tagged MGD1 from Escherichia coli by nickel affinity chromatography and gel filtration; Arabidopsis thaliana [Dubots 2010]

Names used:
- atMGD1; Arabidopsis thaliana [Kobayashi 2004]
- atMGD2; Arabidopsis sp. [Kobayashi 2004]
- atMGD3; Arabidopsis thaliana [Kobayashi 2004]
- LOC_Os02g55910 (locus name); Oryza sativa Japonica Group [Basnet 2019]
- MGD; Spinacia oleracea, Cucumis sativus [Botte 2005, Yamaryo 2006]
- MGD1; Arabidopsis thaliana [Vojta 2007, Kobayashi 2007, Dubots 2010, Kobayashi 2009, Aronsson 2008, Yuzawa 2014, Rocha 2016, Nitenberg 2020, Fujii 2017]
- MGD1 (isoform); Sesamum indicum, Arabidopsis thaliana [Shimojima 2013, Fujii 2014]
- MGD2; Arabidopsis thaliana, Oryza sativa Japonica Group [Kobayashi 2009, Basnet 2019]
- MGD2 (isoform); Sesamum indicum [Shimojima 2013]
- MGD3; Arabidopsis thaliana, Oryza sativa Japonica Group [Kobayashi 2009, Murakawa 2014, Basnet 2019]
- MgdA; Chlorobaculum tepidum, Synechocystis sp. [Masuda 2011, Selao 2014]
- MGDG synthase; Spinacia oleracea, Cucumis sativus, Arabidopsis thaliana, Cucumis sp., Sesamum indicum [Botte 2005, Yamaryo 2003, Yamaryo 2006, Kobayashi 2008, Kobayashi 2007, Dubots 2010, Kobayashi 2009, Yuzawa 2014, Shimojima 2013, Murakawa 2014]
- MGDG synthase 1; Arabidopsis thaliana [Rocha 2016]
- MGS; Synechocystis sp. [Selao 2014]
- monogalactosyldiacylglycerol synthase; Arabidopsis thaliana, Arabidopsis sp. [Kobayashi 2004, Yuzawa 2014]
- monogalactosyldiacylglycerol synthase 1; Arabidopsis thaliana [Aronsson 2008, Botte 2011]
- monogalactosyldiacylglycerol synthase A; Chlorobaculum tepidum [Masuda 2011]
- monogalactosyldiacylglycerol synthase MGD1; Zea mays [Myers 2011]
- monogalactosyldiacylglycerol synthase1; Arabidopsis thaliana [Fujii 2014]
- monoglucosyldiacylglycerol synthase; Synechocystis sp. [Selao 2014]
- Os02g0802700; Oryza sativa Japonica Group [Basnet 2019]
- Sll1377; Synechocystis sp. [Selao 2014]
- type A monogalactosyldiacylglycerol synthase; Arabidopsis thaliana, Cucumis sp. [Kobayashi 2009]
- type B monogalactosyldiacylglycerol synthase; Arabidopsis thaliana [Kobayashi 2008, Kobayashi 2009]
- UDP-galactose:1,2-diacylglycerol 3-beta-D-galactosyltransferase; Cucumis sativus [Yamaryo 2003]

References:
[Heemskerk 1987] Heemskerk, J.W.M.; Jacobs, F.H.H.; Scheijen, M.A.M.; Helsper, J.P.F.G.; Wintermans, J.F.G.M. Characterization of galactosyltransferases in spinach chloroplast envelopes (1987), Biochim. Biophys. Acta, 918, 189-203.
[Wenger 1968] Wenger, D.A.; Petipas, J.W.; Pieringer, R.A. The metabolism of glyceride glycolipids. II. Biosynthesis of monogalactosyl diglyceride from uridine diphosphate galactose and diglyceride in brain (1968), Biochemistry, 7, 3700-3707.
[Veerkamp 1974] Veerkamp, J.H. Biochemical changes in Bifidobacterium bifidum var. pennsylvanicus after cell-wall inhibition. VI. Biosynthesis of the galactosyldiglycerides (1974), Biochim. Biophys. Acta, 348, 23-34.
[Teucher 1991] Teucher, T.; Heinz, E. Purification of UDP-galactose: diacylglycerol galactosyltransferase from chloroplast envelopes of spinach (Spinacia oleracea L.) (1991), Planta, 184, 319-326.
[Coves 1986] Coves, J.; Block, M.A.; Joyard, J.; Douce, R. Solubilization and partial purification of UDP-galactose:diacylglycerol galactosyltransferase activity from spinach chloroplast envelope (1986), FEBS Lett., 208, 401-406.
[Coves 1988] Coves, J.; Joyard, J.; Douce, R. Lipid requirement and kinetic studies of solubilized UDP-galactose:diacylglycerol galactosyltransferase activity from spinach chloroplast envelope membranes (1988), Proc. Natl. Acad. Sci. USA, 85, 4966-4970.
[Marechal 1994a] Marechal, E.; Block, M.A.; Joyard, J.; Douce, R. Comparison of the kinetic properties of MGDG synthase in mixed micelles and in envelope membranes from spinach chloroplast (1994), FEBS Lett., 352, 307-310.
[Marechal 1994b] Marechal, E.; Block, M.A.; Joyard, J.; Douce, R. Kinetic properties of monogalactosyldiacylglycerol synthase from spinach chloroplast envelope membranes (1994), J. Biol. Chem., 269, 5788-5798.
[Ohta 1995] Ohta, H.; Shimojima, M.; Ookata, K.; Masuda, T.; Shioi, Y.; Takamiya, K.i. A close relationship between increases in galactosyltransferase activity and the accumulation of galactolipids during plastid development in cucumber seedlings (1995), Plant Cell Physiol., 36, 1115-1120.
[Marechal 1995] Marechal, E.; Miege, C.; Block, M.A.; Douce, R.; Joyard, J. The catalytic site of monogalactosyldiacylglycerol synthase from spinach chloroplast envelope membranes. Biochemical analysis of the structure and of the metal content (1995), J. Biol. Chem., 270, 5714-5722.
[Tietje 1998] Tietje, C.; Heinz, E. Uridine-diphospho-sulfoquinovose:diacylglycerol sulfoquinovosyltransferase activity is concentrated in the inner membrane of chloroplast envelopes (1998), Planta, 206, 72-78.
[Miege 1999] Miege, C.; Marechal, E.; Shimojima, M.; Awai, K.; Block, M.A.; Ohta, H.; Takamiya, K.I.; Douce, R.; Joyard, J. Biochemical and topological properties of type A MGDG synthase, a spinach chloroplast envelope enzyme catalyzing the synthesis of both prokaryotic and eukaryotic MGDG (1999), Eur. J. Biochem., 265, 990-1001.
[Marechal 2000] Marechal, E.; Awai, K.; Block, M.A.; Brun, D.; Masuda, T.; Shimada, H.; Takamiya, K.I.; Ohta, H.; Joyard, J. The multigenic family of monogalactosyl diacylglycerol synthases (2000), Biochem. Soc. Trans., 28, 732-738.
[Jarvis 2000] Jarvis, P.; Dormann, P.; Peto, C.A.; Lutes, J.; Benning, C.; Chory, J. Galactolipid deficiency and abnormal chloroplast development in the Arabidopsis MGD synthase 1 mutant (2000), Proc. Natl. Acad. Sci. USA, 97, 8175-8179.
[Botte 2005] Botte, C.; Jeanneau, C.; Snajdrova, L.; Bastien, O.; Imberty, A.; Breton, C.; Marechal, E. Molecular modelling and site directed mutagenesis of plant chloroplast MGDG synthase reveal critical residues for activity (2005), J. Biol. Chem., 280, 34691-34701.
[Yamaryo 2003] Yamaryo, Y.; Kanai, D.; Awai, K.; Shimojima, M.; Masuda, T.; Shimada, H.; Takamiya, K.; Ohta, H. Light and cytokinin play a co-operative role in MGDG synthesis in greening cucumber cotyledons (2003), Plant Cell Physiol., 44, 844-855.
[Kobayashi 2004] Kobayashi, K.; Awai, K.; Takamiya, K.; Ohta, H. Arabidopsis type B monogalactosyldiacylglycerol synthase genes are expressed during pollen tube growth and induced by phosphate starvation (2004), Plant Physiol., 134, 640-648.
[Yamaryo 2006] Yamaryo, Y.; Motohashi, K.; Takamiya, K.; Hisabori, T.; Ohta, H. In vitro reconstitution of monogalactosyldiacylglycerol (MGDG) synthase regulation by thioredoxin (2006), FEBS Lett., 580, 4086-4090.
[Vojta 2007] Vojta, L.; Soll, J.; Boelter, B. Protein transport in chloroplasts - targeting to the intermembrane space (2007), FEBS J., 274, 5043-5054.
[Kobayashi 2008] Kobayashi, K.; Awai, K.; Nakamura, M.; Nagatani, A.; Masuda, T.; Ohta, H. Type B monogalactosyldiacylglycerol synthases are involved in phosphate starvation-induced lipid remodeling and are crucial for low-phosphate adaptation (2008), Plant J., 57, 322-331.
[Kobayashi 2007] Kobayashi, K.; Kondo, M.; Fukuda, H.; Nishimura, M.; Ohta, H. Galactolipid synthesis in chloroplast inner envelope is essential for proper thylakoid biogenesis, photosynthesis, and embryogenesis (2007), Proc. Natl. Acad. Sci. USA, 104, 17216-17221.
[Dubots 2010] Dubots, E.; Audry, M.; Yamaryo, Y.; Bastien, O.; Ohta, H.; Breton, C.; Marechal, E.; Block, M.A. Activation of the chloroplast monogalactosyldiacylglycerol synthase, MGD1, by phosphatidic acid and phosphatidylglycerol (2010), J. Biol. Chem., 285, 6003-6011.
[Kobayashi 2009] Kobayashi, K.; Nakamura, Y.; Ohta, H. Type A and type B monogalactosyldiacylglycerol synthases are spatially and functionally separated in the plastids of higher plants (2009), Plant Physiol. Biochem., 47, 518-525.
[Aronsson 2008] Aronsson, H. The galactolipid monogalactosyldiacylglycerol (MGDG) contributes to photosynthesis-related processes in Arabidopsis thaliana (2008), Plant Signal. Behav., 3, 1093-1095.
[Botte 2011] Botte, C.Y.; Deligny, M.; Roccia, A.; Bonneau, A.L.; Saidani, N.; Hardre, H.; Aci, S.; Yamaryo-Botte, Y.; Jouhet, J.; Dubots, E.; Loizeau, K.; Bastien, O.; Brehelin, L.; Joyard, J.; Cintrat, J.C.; Falconet, D.; Block, M.A.; Rousseau, B.; Lopez, R.; Marechal, E. Chemical inhibitors of monogalactosyldiacylglycerol synthases in Arabidopsis thaliana (2011), Nat. Chem. Biol., 7, 834-842.
[Myers 2011] Myers, A.M.; James, M.G.; Lin, Q.; Yi, G.; Stinard, P.S.; Hennen-Bierwagen, T.A.; Becraft, P.W. Maize opaque5 encodes monogalactosyldiacylglycerol synthase and specifically affects galactolipids necessary for amyloplast and chloroplast function (2011), Plant Cell, 23, 2331-2347.
[Masuda 2011] Masuda, S.; Harada, J.; Yokono, M.; Yuzawa, Y.; Shimojima, M.; Murofushi, K.; Tanaka, H.; Masuda, H.; Murakawa, M.; Haraguchi, T.; Kondo, M.; Nishimura, M.; Yuasa, H.; Noguchi, M.; Oh-Oka, H.; Tanaka, A.; Tamiaki, H.; Ohta, H. A monogalactosyldiacylglycerol synthase found in the green sulfur bacterium Chlorobaculum tepidum reveals important roles for galactolipids in photosynthesis (2011), Plant Cell, 23, 2644-2658.
[Yuzawa 2014] Yuzawa, Y.; Shimojima, M.; Sato, R.; Mizusawa, N.; Ikeda, K.; Suzuki, M.; Iwai, M.; Hori, K.; Wada, H.; Masuda, S.; Ohta, H. Cyanobacterial monogalactosyldiacylglycerol-synthesis pathway is involved in normal unsaturation of galactolipids and low-temperature adaptation of Synechocystis sp. PCC 6803 (2014), Biochim. Biophys. Acta, 1841, 475-483.
[Selao 2014] Selao, T.; Zhang, L.; Ari๖z, C.; Wieslander, A.; Norling, B. Subcellular localization of monoglucosyldiacylglycerol synthase in Synechocystis sp. PCC6803 and its unique regulation by lipid environment (2014), PLoS ONE, 9, e88153.
[Shimojima 2013] Shimojima, M.; Watanabe, T.; Madoka, Y.; Koizumi, R.; Yamamoto, M.P.; Masuda, K.; Yamada, K.; Masuda, S.; Ohta, H. Differential regulation of two types of monogalactosyldiacylglycerol synthase in membrane lipid remodeling under phosphate-limited conditions in sesame plants (2013), Front. Plant Sci., 4, 469.
[Murakawa 2014] Murakawa, M.; Shimojima, M.; Shimomura, Y.; Kobayashi, K.; Awai, K.; Ohta, H. Monogalactosyldiacylglycerol synthesis in the outer envelope membrane of chloroplasts is required for enhanced growth under sucrose supplementation (2014), Front. Plant Sci., 5, 280.
[Rocha 2016] Rocha, J.; Sarkis, J.; Thomas, A.; Pitou, L.; Radzimanowski, J.; Audry, M.; Chazalet, V.; de Sanctis, D.; Palcic, M.M.; Block, M.A.; Girard-Egrot, A.; Marechal, E.; Breton, C. Structural insights and membrane binding properties of MGD1, the major galactolipid synthase in plants (2016), Plant J., 85, 622-633.
[Wang 2014] Wang, S.; Uddin, M.I.; Tanaka, K.; Yin, L.; Shi, Z.; Qi, Y.; Mano, J.; Matsui, K.; Shimomura, N.; Sakaki, T.; Deng, X.; Zhang, S. Maintenance of chloroplast structure and function by overexpression of the rice monogalactosyldiacylglycerol synthase gene leads to enhanced salt tolerance in tobacco (2014), Plant Physiol., 165, 1144-1155.
[Fujii 2014] Fujii, S.; Kobayashi, K.; Nakamura, Y.; Wada, H. Inducible knockdown of monogalactosyldiacylglycerol synthase1 reveals roles of galactolipids in organelle differentiation in Arabidopsis cotyledons (2014), Plant Physiol., 166, 1436-1449.
[Basnet 2019] Basnet, R.; Zhang, J.; Hussain, N.; Shu, Q. Characterization and mutational analysis of a monogalactosyldiacylglycerol synthase gene OsMGD2 in rice (2019), Front. Plant Sci., 10, 992 .
[Nitenberg 2020] Nitenberg, M.; Makshakova, O.; Rocha, J.; Perez, S.; Marechal, E.; Block, M.A.; Girard-Egrot, A.; Breton, C. Mechanism of activation of plant monogalactosyldiacylglycerol synthase 1 (MGD1) by phosphatidylglycerol (2020), Glycobiology, 30, 396-406 .
[Fujii 2017] Fujii, S.; Kobayashi, K.; Nagata, N.; Masuda, T.; Wada, H. Monogalactosyldiacylglycerol facilitates synthesis of photoactive protochlorophyllide in etioplasts (2017), Plant Physiol., 174, 2183-2198 .